Pathway: tRNA modification
Organism: Aliivibrio salmonicida (strain LFI1238) (Vibrio salmonicida (strain LFI1238))

Class: tRNA modification

Member: tRNA-cytidine(32) 2-sulfurtransferase, gene ttcA (VSAL_I1573), UniProt B6ELU0, EC 2.8.1.-
  cytidine(32) in tRNA + S-sulfanyl-L-cysteinyl-[cysteine desulfurase] + AH2 + ATP => 2-thiocytidine(32) in tRNA + L-cysteinyl-[cysteine desulfurase] + A + AMP + diphosphate + H(+) [RHEA:57048]
  Cofactors: Mg(2+), [4Fe-4S] cluster
  Location: Cytoplasm
  Evidence for the pathway: by sequence model
